Caption: Striatal Neurochemistry and Neurotransmission. (A) The role of cholinergic interneurons in mediating extrapyramidal side effects . (i) In wild-type mice, D2Rs mediate inhibitory actions both by directly reducing firing of the indirect pathway MSN, and by reducing firing of cholinergic interneurons. (ii) In knockout mice without D2Rs on cholinergic interneurons, D2 antagonism of the MSN by itself is insufficient to induce catalepsy. (iii) Activating, in addition, M1Rs, results in catalepsy, which occurs due to increased firing of the cholinergic interneuron secondary to D2 antagonism. (B) The relationship between striatal dopamine, lateral inhibition, and behavioural selection . The figure illustrates three scenarios, based on a hypothetical pair of functional units (A and B) each controlling a specific behavioural outcome (behaviour A and B, respectively). (i) Localized dopaminergic signalling in functional unit A activates D1 direct pathway MSNs, while suppressing D2 indirect pathway MSNs, enabling the execution of desired behaviour A. GABAergic lateral inhibition suppresses competing behaviour coded for by functional unit B. (ii) Spatially disorganised dopaminergic signalling means that there is nonspecific activation of multiple functional units, and undesirable behaviours are no longer suppressed. (iii) Dopamine antagonists enhances the activity of indirect pathway neurons, but without regional specificity, meaning that desirable behaviours are also suppressed. Abbreviations: Ach, acetylcholine; DA, dopamine; D2R, dopamine D2 receptor; M1R, M1 muscarinic receptor; MSN, medium spiny neuron.
Paper: Schizophrenia, Dopamine and the Striatum: From Biology to Symptoms. Robert A. McCutcheon, et al. Trends Neurosci. 2019 Mar;42(3):205-220. PMC6401206, F2
Pathway figure: Striatal Neurochemistry and Neurotransmission
